MNXR95388: Acetylornithine transaminase

Reaction: N-acetyl-L-glutamate 5-semialdehyde + L-glutamate = 2-oxoglutarate + N(2)-acetyl-L-ornithine
Mass and charge balanced.
Compounds:
- N-acetyl-L-glutamate 5-semialdehyde (MNXM1062; chebi:29123), C7H10NO4, charge -1, SMILES CC(=O)N[C@@H](CCC=O)C(=O)[O-]
- L-glutamate (MNXM741173; chebi:29985), C5H8NO4, charge -1, SMILES [NH3+][C@@H](CCC(=O)[O-])C(=O)[O-]
- 2-oxoglutarate (MNXM1368744; chebi:16810), C5H4O5, charge -2, SMILES O=C([O-])CCC(=O)C(=O)[O-]
- N(2)-acetyl-L-ornithine (MNXM817; chebi:57805), C7H14N2O3, charge 0, SMILES CC(=O)N[C@@H](CCC[NH3+])C(=O)[O-]
EC numbers: 2.6.1.11 (acetylornithine transaminase)

The same reaction in each source database:
- BiGG ACOAT_h (Acetylornithine transaminase): L-Glutamate + N-Acetyl-L-glutamate 5-semialdehyde = 2-Oxoglutarate + N2-Acetyl-L-ornithine
- BiGG ACOTA (Acetylornithine transaminase): N-Acetyl-L-glutamate 5-semialdehyde + L-Glutamate = N2-Acetyl-L-ornithine + 2-Oxoglutarate
- BiGG ACOTAim (Acteylornithine transaminase irreversible mitochondrial): N2-Acetyl-L-ornithine + 2-Oxoglutarate = N-Acetyl-L-glutamate 5-semialdehyde + L-Glutamate
- KEGG R02283 (N2-acetyl-L-ornithine:2-oxoglutarate aminotransferase): N-Acetylornithine + 2-Oxoglutarate <=> N-Acetyl-L-glutamate 5-semialdehyde + L-Glutamate
- MetaCyc ACETYLORNTRANSAM-RXN: N-acetyl-L-ornithine + 2-oxoglutarate <=> L-glutamate + N-acetyl-L-glutamate 5-semialdehyde
- Rhea 18049: N(2)-acetyl-L-ornithine + 2-oxoglutarate = N-acetyl-L-glutamate 5-semialdehyde + L-glutamate
- SABIO-RK 2248: 2-Oxoglutarate + N2-Acetyl-L-ornithine = L-Glutamate + N-Acetyl-L-glutamate 5-semialdehyde
- ModelSEED rxn01637 (N2-Acetyl-L-ornithine:2-oxoglutarate aminotransferase; 2-N-acetyl-L-ornithine:2-oxoglutarate 5-aminotransferase; ACOAT; Acetylornithine aminotransferase; N-acetylornithine aminotransferase; N-acetylornithine-delta-transaminase; N2-acetyl-L-ornithine:2-oxoglutarate 5-aminotransferase; N2-acetyl-L-ornithine:2-oxoglutarate aminotransferase; N2-acetylornithine 5-transaminase; R02283; acetylornithine 5-aminotransferase; acetylornithine aminotransferase; acetylornithine delta-transaminase; acetylornithine transaminase; acteylornithine transaminase, irreversible; succinylornithine aminotransferase): 2-Oxoglutarate + N-Acetylornithine = L-Glutamate + 2-Acetamido-5-oxopentanoate
- ModelSEED rxn27671 (ACETYLORNTRANSAM-RXN.d; 2-N-acetyl-L-ornithine:2-oxoglutarate 5-aminotransferase; ACOAT; Acetylornithine aminotransferase; N-acetylornithine aminotransferase; N-acetylornithine-delta-transaminase; N2-Acetyl-L-ornithine:2-oxoglutarate aminotransferase; N2-acetyl-L-ornithine:2-oxoglutarate 5-aminotransferase; N2-acetyl-L-ornithine:2-oxoglutarate aminotransferase; N2-acetylornithine 5-transaminase; acetylornithine 5-aminotransferase; acetylornithine aminotransferase; acetylornithine delta-transaminase; acetylornithine transaminase; acteylornithine transaminase, irreversible; succinylornithine aminotransferase): 2-Oxoglutarate + N-Acetylornithine = L-Glutamate + 2-Acetamido-5-oxopentanoate
- ModelSEED rxn30089 (Acetylornithine aminotransferase, mitochondrial; 2-N-acetyl-L-ornithine:2-oxoglutarate 5-aminotransferase; ACOAT; ARG8; Acetylornithine aminotransferase; N-acetylornithine aminotransferase; N-acetylornithine-delta-transaminase; N2-Acetyl-L-ornithine:2-oxoglutarate aminotransferase; N2-acetyl-L-ornithine:2-oxoglutarate 5-aminotransferase; N2-acetyl-L-ornithine:2-oxoglutarate aminotransferase; N2-acetylornithine 5-transaminase; acetylornithine 5-aminotransferase; acetylornithine aminotransferase; acetylornithine delta-transaminase; acetylornithine transaminase; acteylornithine transaminase, irreversible; succinylornithine aminotransferase): 2-Oxoglutarate + N-Acetylornithine = L-Glutamate + 2-Acetamido-5-oxopentanoate
- VMH ACOTA: 2-Oxoglutarate + N(2)-acetyl-L-ornithine => L-glutamate + 2-acetamido-5-oxopentanoate
